Ciliary Motility Disorders
Organism: Homo sapiens
Source: DisGeNet, disease

Members (4):
IFT122, INPP5E, OFD1, RPGRIP1L